Ebolavirus RNA-directed RNA polymerase L
KEGG ortholog K25333
Symbol: L
EC: 2.7.7.48, 2.7.7.88, 3.6.1.-, 2.1.1.-

Pathways
- Viral genome structure (map03230)
- Viral replication (map03240)
- Virion - Ebolavirus, Lyssavirus and Morbillivirus (map03265)

Functional classification
- KEGG Orthology (KO) > Brite Hierarchies > Viral protein families > Viral proteins
- Enzymes > 2. Transferases > 2.7  Transferring phosphorus-containing groups > 2.7.7  Nucleotidyltransferases > 2.7.7.48  RNA-directed RNA polymerase
- Enzymes > 2. Transferases > 2.7  Transferring phosphorus-containing groups > 2.7.7  Nucleotidyltransferases > 2.7.7.88  GDP polyribonucleotidyltransferase
- Viral proteins > -ssRNA viruses > Ebolavirus

Cross-references
- GO: 0003968 0004482

References
- Volchkov VE et al. Characterization of the L gene and 5' trailer region of Ebola virus. J Gen Virol 80 ( Pt 2):355-62 (1999) doi:10.1099/0022-1317-80-2-355
